IMMT (Homo sapiens): relations recorded in Comparative Toxicogenomics Database
This database curates links between chemicals and genes. Its gene-to-gene pairs are inferred by rule, often only because both genes are linked to the same chemical, so the cited papers may not show a direct effect.

IMMT has its expression controlled by INS [PMID 28628672].
IMMT is affected by 17beta-hydroxy-17-methylestra-4,9,11-trien-3-one [PMID 17152098]; 2-amino-14,16-dimethyloctadecan-3-ol [PMID 32044396]; 3-isobutyl-1-methyl-7H-xanthine [PMID 28628672]; 4,4'-sulfonyldiphenol [PMID 34186270]; FR900359 [PMID 37730182]; N-methyl-4-phenylpyridinium [PMID 24675778]; aristolochic acid A [PMID 33212167]; atrazine [PMID 22378314]; beauvericin [PMID 32407736]; benzo[a]pyrene [PMID 27901495]; bisphenol A [PMID 24909818, 34186270, 37567409]; bisphenol F [PMID 28628672, 34186270]; cadmium sulfate [PMID 21783983]; copper(II) sulfate [PMID 19549813, 19789285]; dexamethasone [PMID 28628672]; enniatin [PMID 32407736]; indometacin [PMID 28628672]; irinotecan [PMID 18927307]; ivermectin [PMID 32959892]; microcystin RR [PMID 19111056]; ozone [PMID 35430440]; paracetamol [PMID 25704631]; quercetin [PMID 14750173, 15221776]; trichostatin A [PMID 24935251].